tropacocaine
Homo sapiens, Comparative Toxicogenomics Database, MeSH C005862

Interactions in context:
- tropacocaine inhibits the reaction [CES1 protein results in increased hydrolysis of 4-methylumbelliferyl acetate] (PMID 9311626)
